MNXR180496: Sulfite Oxidase

Reaction: 2 sulfate (MNXM58) = 2 sulfite (MNXM726339) + O2 (MNXM735438)
Mass and charge balanced.
Compounds:
- sulfate (MNXM58; chebi:16189), O4S, charge -2, SMILES O=S(=O)([O-])[O-]
- sulfite (MNXM726339; chebi:17359), O3S, charge -2, SMILES O=S([O-])[O-]
- O2 (MNXM735438; chebi:15379), O2, charge 0, SMILES O=O
EC numbers: 1.8.3.1 (sulfite oxidase)

The same reaction in each source database:
- ModelSEED rxn34006 (Sulfite Oxidase; JM_Cre_394): Sulfate + H+ = 0.5 O2 + Sulfite
